Organism: Homo sapiens
Source: PhosphoSitePlus regulatory sites

Modified sites with a known effect (3):
- S32 phosphorylation: GKSVKKRsVSEIQLM | domain Parathyroid | function: molecular association, regulation | process: signaling pathway regulation | protein binding: PTHR (induced) | PMID 25158085
- S34 phosphorylation: SVKKRSVsEIQLMHN | domain Parathyroid | function: molecular association, regulation | process: signaling pathway regulation | protein binding: PTHR (induced) | PMID 25158085
- S48 phosphorylation: NLGKHLNsMERVEWL | domain Parathyroid | function: molecular association, regulation | process: signaling pathway regulation | protein binding: PTHR (induced) | PMID 25158085

Protein: PTH (parathyroid hormone)
Protein type: Apoptosis; Hormone; Secreted; Secreted, signal peptide
UniProt: P01270
